Organism: Homo sapiens

Ligands in cell-cell communication lists:
CLDN19 (Claudin-19): listed by CellCall (via LIANA), Cellinker (via LIANA), NicheNet v2
MPDZ (Multiple PDZ domain protein): listed by Cellinker (via LIANA), NicheNet v2
TJP1 (Tight junction protein 1): listed by Cellinker (via LIANA)
TJP2 (Tight junction protein 2): listed by Cellinker (via LIANA)
TJP3 (Tight junction protein ZO-3): listed by Cellinker (via LIANA)

Receptor: CLDN8
Protein name: Claudin-8